Organism: Homo sapiens
Source: CollecTRI2
Regulator class: candidate transcription cofactor
Content: signed links from curated resources and from text mining of abstracts (ExTRI2); counts in brackets are statements of an increase or a decrease

Activated targets (7):
- AKT1 (AKT serine/threonine kinase 1): ExTRI2; PMID 18332868
- EME1 (essential meiotic structure-specific endonuclease 1): ExTRI2; PMID 27354282
- FOXM1 (forkhead box M1): ExTRI2 (2 up, 0 down); PMID 28416635
- GIT1 (GIT ArfGAP 1): ExTRI2; PMID 29327233
- MIR122 (microRNA 122): ExTRI2; PMID 29327233
- MUS81 (MUS81 structure-specific endonuclease subunit): ExTRI2; PMID 27354282
- SIRT7 (sirtuin 7): ExTRI2; PMID 33648539

Repressed targets (14):
- APOBEC3G (apolipoprotein B mRNA editing enzyme catalytic subunit 3G): ExTRI2; PMID 25200749
- CCDC137 (coiled-coil domain containing 137): ExTRI2; PMID 32538781
- DICER1 (dicer 1, ribonuclease III): ExTRI2 (0 up, 2 down); PMID 26965998, 23849790
- HLTF (helicase like transcription factor): ExTRI2; PMID 28202763
- MCM10 (minichromosome maintenance 10 replication initiation factor): ExTRI2; PMID 26032416, 22570418
- MFN2 (mitofusin 2): ExTRI2; PMID 22438978
- NFE2L2 (NFE2 like bZIP transcription factor 2): ExTRI2; PMID 32171724
- PWP1 (PWP1 homolog, endonuclein): ExTRI2; PMID 33355139
- RAG1 (recombination activating 1): ExTRI2 (0 up, 6 down); PMID 29925675, 34648572
- SAMHD1 (SAM and HD domain containing deoxynucleoside triphosphate triphosphohydrolase 1): ExTRI2 (0 up, 4 down); PMID 24173216, 24485168, 22776683, 28202763
- SMUG1 (single-strand-selective monofunctional uracil-DNA glycosylase 1): ExTRI2 (0 up, 4 down); PMID 22292079, 23849790
- SMURF1 (SMAD specific E3 ubiquitin protein ligase 1): ExTRI2; PMID 31291647
- TP53 (tumor protein p53): ExTRI2 (0 up, 7 down); PMID 37024504, 22184063, 35348747, 37041410, 33355139
- UNG (uracil DNA glycosylase): ExTRI2 (1 up, 5 down); PMID 22292079, 23849790, 20870715

Targets with no sign in the literature, given a positive sign by the database's default rules (7):
- AVP (arginine vasopressin): ExTRI2; PMID 11285008
- TMPRSS2 (transmembrane serine protease 2): ExTRI2; PMID 32818215, 34162861, 8239878
- ESCO2 (establishment of sister chromatid cohesion N-acetyltransferase 2): ExTRI2; PMID 30100344
- CD274 (CD274 molecule): ExTRI2; PMID 37024504
- NFKBIA (NFKB inhibitor alpha): ExTRI2; PMID 23001849
- NF2 (NF2, moesin-ezrin-radixin like (MERLIN) tumor suppressor): ExTRI2; PMID 24912773
- FRMD6 (FERM domain containing 6): ExTRI2; PMID 35501594

Regulator: DCAF1 (DDB1 and CUL4 associated factor 1)
